# lymphatic vessel endothelial hyaluronan receptor 1
KEGG ortholog K19012
Symbol: LYVE1

Functional classification
KEGG Orthology (KO) > Brite Hierarchies > Protein families: signaling and cellular processes > Glycosaminoglycan binding proteins
Glycosaminoglycan binding proteins > Hyaluronan > Cell surface receptors

Genes in model organisms
Homo sapiens (human): LYVE1
Mus musculus (house mouse): Lyve1
Rattus norvegicus (rat): Lyve1
Danio rerio (zebrafish): lyve1a, lyve1b

References
Jackson DG et al. LYVE-1, the lymphatic system and tumor lymphangiogenesis. Trends Immunol 22:317-21 (2001) PMID:11377291
Jackson DG. The lymphatics revisited: new perspectives from the hyaluronan receptor LYVE-1. Trends Cardiovasc Med 13:1-7 (2003) PMID:12554094
